Subunit: PLA2G15
Organism: Homo sapiens

Complexes listed under this subunit:
1. PLA2G15 x4 [PDB; PDB:6mtw, PDB:4x90, PDB:4x91, PDB:4x93, PDB:4x95, PDB:4x97]